CDP-diacylglycerol--inositol 3-phosphatidyltransferase (CDIPT, UniProt O14735)

Organism: Homo sapiens
Cofactors: Magnesium, Manganese
EC: 2.7.8.11

Function
Catalyzes the biosynthesis of phosphatidylinositol (PtdIns) as well as PtdIns:inositol exchange reaction. May thus act to reduce an excessive cellular PtdIns content. The exchange activity is due to the reverse reaction of PtdIns synthase and is dependent on CMP, which is tightly bound to the enzyme.

Reactions catalysed
CDP-DG(16:0/16:0) => PI(16:0/16:0)